Pathway figure: An integrated signaling network for hypoxia perception and hormonal activation under waterlogging or hypoxic stress
Paper: Molecular and hormonal regulation of plant responses to waterlogging stress: From fundamental mechanisms to potential strategies for engineering crop tolerance. Zhengyuan Xu, et al. Plant Commun. 2026 Jun 08;7(6). PMC13261673, F1

Caption: An integrated signaling network for hypoxia perception and hormonal activation under waterlogging or hypoxic stress.(1) Oxygen sensing and transcriptional reprogramming: declining oxygen levels cause Ca2+ influx and inhibit the N-end rule pathway mediated by PCOs and PRT6, leading to the stabilization of ERF-VIIs (e.g., RAP2.12), which directly initiates the transcription of HRGs (e.g., ADH and PDC) and metabolic reprogramming.(2) Hormonal hub formation: hypoxia impedes gas diffusion, leading to the accumulation of ethylene. Ethylene signaling via the EIN2–EIN3/EIL module further amplifies the expression of selected ERF-VIIs and HRGs.(3) Signal amplification and execution: ethylene enhances tissue sensitivity to auxin (IAA) and modulates its redistribution, which is crucial for morphological adaptation. It also activates the RBOH/NOX complex to amplify ROS production and upregulates PHGB1 to scavenge NO, thereby limiting NO-mediated ERF-VII destabilization through protein S-nitrosylation. This integrated network ensures rapid signal transduction and coordinates downstream physiological and anatomical responses.ADH, alcohol dehydrogenase; Ca2+, calcium; EIN2–EIN3/EIL, ethylene-insensitive 2–ethylene-insensitive 3/EIN3-like; ERF-VII, group VII ethylene response factor; HRG, hypoxia-responsive gene; PCO, plant cysteine oxidase; PDC, pyruvate decarboxylase; PHGB1, phytoglobin 1; PRT6, proteolysis 6; RBOH, respiratory burst oxidase homolog; and ROS, reactive oxygen species
